Ubiquitination and degradation of RHOA by a CUL3-RING complex containing TNFAIP1 (Human)
GO-CAM causal activity model. Organism: Homo sapiens.
Gene products: CUL3, RBX1, RHOA, TNFAIP1

Steps, upstream to downstream:
1. ubiquitin ligase complex scaffold activity, enabled by CUL3 (part of Cul3-RING ubiquitin ligase complex) [PMID 19782033]
   input: TNFAIP1 [PMID 19782033]
   part of: proteasome-mediated ubiquitin-dependent protein catabolic process [PMID 19782033]
   directly positively regulates (+) step 2 (TNFAIP1 ubiquitin-like ligase-substrate adaptor activity) [PMID 23453970]

2. ubiquitin-like ligase-substrate adaptor activity, enabled by TNFAIP1 (part of Cul3-RING ubiquitin ligase complex) [PMID 19782033]
   input: RHOA [PMID 19782033]
   part of: proteasome-mediated ubiquitin-dependent protein catabolic process [PMID 19782033]
   directly positively regulates (+) step 3 (RBX1 ubiquitin protein ligase activity) [PMID 23453970]

3. ubiquitin protein ligase activity, enabled by RBX1 (part of Cul3-RING ubiquitin ligase complex) [PMID 19782033]
   input: RHOA [PMID 19782033]
   part of: proteasome-mediated ubiquitin-dependent protein catabolic process [PMID 19782033]
   directly negatively regulates (-) step 4 (RHOA G protein activity) [PMID 19782033]

4. G protein activity, enabled by RHOA [PMID 21565175]
   occurs in: cytosol [PMID 1328215]
   part of: Rho protein signal transduction [PMID 21565175]